A biochemical reaction

[Equation]
8-Amino-7-oxononanoate + Protein lysine + CO2 <=> 8-Amino-7-(carboxyamino)nonanoate + [Protein]-(S)-2-amino-6-oxohexanoate

[Compounds]
* CO2 (C00011, CO2)
* 8-Amino-7-oxononanoate (C01092, C9H17NO3)
* Protein lysine (C02188, C7H13N3O2R2)
* [Protein]-(S)-2-amino-6-oxohexanoate (C03531, C7H10N2O3R2)
* 8-Amino-7-(carboxyamino)nonanoate (C22458, C10H20N2O4)

[Pathways]
* Biotin metabolism (map00780)
* Metabolic pathways (map01100)
* Biosynthesis of cofactors (map01240)

[Modules]
* Biotin biosynthesis, BioU pathway, pimeloyl-ACP/CoA => biotin (M00950)

Name of this reaction: 8-amino-7-oxononanoate:[protein]-L-lysine aminotransferase (N-carboxylating)
KEGG reaction R12935

[Enzymes]
* 8-amino-7-oxononanoate carboxylating dehydrogenase (EC 2.6.1.121)

[Orthologs]
* 8-amino-7-oxononanoate carboxylating dehydrogenase (bioU, K25570)
